ZNF484: pathway-derived functional interactions
Reactome functional interaction network. Organism: Homo sapiens.

ZNF484 is acted on by [expression control] SPI1, YY1.